Relations of Homo sapiens MAP2K7 in PhosphoSitePlus, through Pathway Commons

MAP2K7 changes the state of MAPK8 [PMID 7839144, 8137421, 8878481, 9162092, 9312068, 9362518 and 250 more].
MAP2K7 controls phosphorylation of FADD [PMID 10640736, 12702765, 12954630, 15001534, 15906275, 16061179 and 17 more]; MAPK10 [PMID 8878481, 9162092, 9362518, 10318845, 10748139, 11062067 and 53 more]; MAPK8 [PMID 7839144, 8137421, 8878481, 9162092, 9312068, 9362518 and 249 more]; MAPK9 [PMID 8878481, 9162092, 9362518, 10318845, 10748139, 11062067 and 94 more].
MAP2K7 has its phosphorylation controlled by MAP3K1 [PMID 9312068, 9639556, 11306453, 14665666, 23312004, 24719451 and 2 more].
MAP2K7 has its state changed by MAP3K1 [PMID 8974401, 9215629, 9312068, 9362518, 9384583, 9564042 and 10 more].